A biochemical reaction

## Equation
N5-Hydroxy-L-ornithine <=> (3S)-1,2-Diazinane-3-carboxylate + H2O

## Compounds
- H2O (C00001, H2O)
- N5-Hydroxy-L-ornithine (C20850, C5H12N2O3)
- (3S)-1,2-Diazinane-3-carboxylate (C22456, C5H10N2O2)

Name of this reaction: (3S)-1,2-diazinane-3-carboxylate hydrolase (N5-hydroxy-L-ornithine-forming)
KEGG reaction R12913

## Enzymes
- L-piperazate synthase (EC 4.8.1.1)
